Pathway figure: Role of oxysterols in regulating cell signaling pathways related to oxidative reactions
Paper: Inflammatory Bowel Disease: Mechanisms, Redox Considerations, and Therapeutic Targets. Fiorella Biasi, et al. Antioxid Redox Signal. 2013 Nov 10;19(14):1711-1747. PMC3809610, FIG. 7
Text mining of the figure suggests these Homo sapiens genes: NOX4, PTK2B, PRKCB, NOX5, DUOX2, CYBB, PRKCZ, PRKCQ, DUOX1, NFKB1, BAD, NOX3, PRKCE, PRKCG, RAC1, PRKCD, NCF4, NCF2, CYBA, PRKCI, PRKD3, PRKCA, BCL2L11, NCF1, PRKCH, NOX1, MAPK1, MAPK3

Caption: Role of oxysterols in regulating cell signaling pathways related to oxidative reactions. Among various signaling pathways induced by oxysterols, the activation of Ca2+-dependent Plase A2, followed by AA release and NADPH oxidase up-regulation, has been hypothesized. The consequent ROS generation induces a complex network of cellular signals, which can lead to inflammation through NF-κB or to cell death by activating mitochondrial apoptotic pathway. Plase A2, phospholipase A2; AA, arachidonic acid; PYK2, proline-rich tyrosine kinase 2; PKC, protein kinase C; ERK1,2, extracellular signal-regulated kinase1,2; NF-κB, nuclear factor kappaB; Bim, Bcl-2 interacting mediator of cell death; Bad, Bcl-xL/Bcl-2 associated death promoter.
